Citrate cycle (TCA cycle) in Zymomonas mobilis
Subsystem of Zymomonas mobilis ZM4 (BioModels BIOMD0000001088), a genome-scale metabolic model of Zymomonas mobilis. It holds 7 reactions and 11 genes.
The model assigns no subsystems; reactions are grouped by the KEGG pathway of their KEGG reaction, so a group may be only a fragment of its pathway.

1. fumarate hydratase, class I, EC 4.2.1.2
   H2O;Water + Fumarate; Fumaric acid; trans-Butenedioic acid <=> (S)-Malate; L-Malate; L-Apple acid; L-Malic acid; L-2-Hydroxybutanedioic acid; Malate; Malic acid  (cytoplasm)
   Genes: Q5NMX9 [ZMO1307]

2. succinyl-CoA synthetase alpha AND beta subunit, EC 6.2.1.5
   ADP; Adenosine 5'-diphosphate + Orthophosphate; Phosphate; Phosphoric acid; Orthophosphoric acid + Succinyl-CoA; Succinyl coenzyme A <=> ATP; Adenosine 5'-triphosphate + CoA; Coenzyme A; CoA-SH + Succinate; Succinic acid; Butanedionic acid; Ethylenesuccinic acid  (cytoplasm)
   Genes: Q5NQ14 [ZMO0567] and Q5NMF5 [ZMO1481]

3. pyruvate dehydrogenase E2 component, EC 2.3.1.12
   CoA; Coenzyme A; CoA-SH + [Dihydrolipoyllysine-residue acetyltransferase] S-acetyldihydrolipoyllysine; S-Acetyldihydrolipoamide-E <=> Acetyl-CoA; Acetyl coenzyme A + Enzyme N6-(dihydrolipoyl)lysine  (cytoplasm)
   Genes: O66119 [ZMO0510]

4. citrate synthase, EC 2.3.3.1
   H2O;Water + Acetyl-CoA; Acetyl coenzyme A + Oxaloacetate; Oxalacetic acid; Oxaloacetic acid; 2-Oxobutanedioic acid; 2-Oxosuccinic acid; keto-Oxaloacetate => CoA; Coenzyme A; CoA-SH + H+;Hydron + Citrate; Citric acid; 2-Hydroxy-1,2,3-propanetricarboxylic acid; 2-Hydroxytricarballylic acid  (cytoplasm)
   Genes: Q5NL23 [ZMO1963]

5. dihydrolipoamide dehydrogenase, EC 1.8.1.4
   NAD+; NAD; Nicotinamide adenine dinucleotide; DPN; Diphosphopyridine nucleotide; Nadide; beta-NAD+ + Enzyme N6-(dihydrolipoyl)lysine <=> NADH; DPNH; Reduced nicotinamide adenine dinucleotide + H+;Hydron + Enzyme N6-(lipoyl)lysine; Lipoamide-E  (cytoplasm)
   Genes: P50970 [ZMO0512]

6. acetolactate synthase I/II/III large subunit AND acetolactate synthase I/III small subunit or pyruvate dehydrogenase E1 component subunit alpha AND beta, EC 2.2.1.6
   Pyruvate; Pyruvic acid; 2-Oxopropanoate; 2-Oxopropanoic acid; Pyroracemic acid + Thiamin diphosphate; Thiamine diphosphate; Thiamin pyrophosphate; TPP; ThPP + 2 H+;Hydron => CO2; Carbon dioxide + 2-(alpha-Hydroxyethyl)thiamine diphosphate; 2-Hydroxyethyl-ThPP  (cytoplasm)
   Genes: Q5NPP9 [ZMO0687] and Q5NNE7 [ZMO1139] and Q5NNE6 [ZMO1140]

7. pyruvate dehydrogenase E1 component subunit alpha AND beta, EC 1.2.4.1
   2-(alpha-Hydroxyethyl)thiamine diphosphate; 2-Hydroxyethyl-ThPP + Enzyme N6-(lipoyl)lysine; Lipoamide-E => Thiamin diphosphate; Thiamine diphosphate; Thiamin pyrophosphate; TPP; ThPP + H+;Hydron + [Dihydrolipoyllysine-residue acetyltransferase] S-acetyldihydrolipoyllysine; S-Acetyldihydrolipoamide-E  (cytoplasm)
   Genes: O66113 [ZMO1605] and O66112 [ZMO1606]

Genes: O66113, O66112, O66119, P50970, Q5NL23, Q5NMX9, Q5NQ14, Q5NMF5, Q5NPP9, Q5NNE7, Q5NNE6